Nolc1 (MGI:MGI:1918019)
GO-CAM causal activity model. Organism: Mus musculus.

Annotated activities:
- Nolc1 acts causally upstream of or within negative regulation of protein serine/threonine kinase activity (input Csnk2a1) [sequence orthology: PMID 24657168]
- Nolc1 acts causally upstream of or within nucleolus organization [direct assay: PMID 11424213]
- Nolc1 has protein binding [physical interaction: PMID 11470819]
- Nolc1 has protein kinase inhibitor activity; input Csnk2a1 [sequence orthology: PMID 24657168]
Other statements:
- Nolc1 (located in Cajal body) [direct assay: PMID 11470819]
- Nolc1 (located in nucleolus) [direct assay: PMID 11470819]
- Nolc1 (located in nucleoplasm) [direct assay: PMID 11424213]
- Nolc1 (part of small nuclear ribonucleoprotein complex) [author statement supported by traceable reference: PMID 11470819]